Pathway figure: Berberine: A Review of its Pharmacokinetics Properties and Therapeutic Potentials in Diverse Vascular Diseases
Paper: Berberine: A Review of its Pharmacokinetics Properties and Therapeutic Potentials in Diverse Vascular Diseases. Xiaopeng Ai, et al. Front Pharmacol. 2021;12:762654. PMC8964367, F3
Possible Homo sapiens genes, matched automatically to the figure's text: BAX, TNF, NOS3, SIRT1, FGF2, VEGFA, BCL2, AKT1, PIK3CB, MAPK14, CCL2, NFKB1, AKT2, AKT3, PIK3CA, PIK3CD, PIK3CG, PIK3R3, PIK3R4, PIK3R5, PIK3R6, PIK3R1, PIK3R2, TP53, TP63, TP73, ENO4, RELA, SYT1, GORASP1, WNK1, THBS1, VEGFB, VEGFC, VEGFD, PGF, CRK, MAPK1, AIMP2, GRAP2, AHSA1, POLDIP2, MAPK11, MAPK12, MAPK13

Caption: Schematic representation of the possible mechanism of anti-vasculature in heart activity of berberine. Elevated miR-29b can activate the Akt signaling pathway, thus promoting angiogenesis and cell proliferation and migration to improve vasculature in heart. Increased inflammation, oxidative stress, and ER stress can induce apoptosis of vascular endothelial cells. These adverse effects on vasculature in heart can be reversed by berberine. Abbreviations: Akt, protein kinase B; Bax, Bcl-2 associated X protein; Bcl-2, B-cell lymphoma 2; eNOS, endothelial nitric oxide synthase; ER, endoplasmic reticulum; FGF-2, fibroblast growth factor 2; ICAM-1, intercellular adhesion molecule 1; IL-1β, interleukin 1β; MAPK, mitogen-activated protein kinase; MCP-1, monocyte chemoattractant protein 1; NF-κB, nuclear factor κB; PI3K, phosphoinositide 3-kinase; ROS, reactive oxygen species; SIRT-1, silent information regulator 1; TNF-α, tumor necrosis factor α; TSP-1, thrombospondin 1; VEGF, vascular endothelial growth factor; VSMCs, vascular smooth muscle cells.
